Organism: Arabidopsis thaliana

Receptors in cell-cell communication lists:
CERK1 (Chitin elicitor receptor kinase 1): listed by PlantPhoneDB; from BIOGRID

Ligand: GRP17
Protein name: Tapetal oleosin GRP-17